Pathway figure: Thiamine biosynthetic pathway
Paper: Unveiling Iso- and Aniso-Hydric Disparities in Grapevine—A Reanalysis by Transcriptome Portrayal Machine Learning. Tomas Konecny, et al. Plants (Basel). 2024 Sep;13(17). PMC11396901, F5

Caption: Thiamine biosynthetic pathway. (A) Map of the pathway (downstream flow visualized by black arrows). Genes accumulate in areas related to stress response, and the two STRS trajectories are shown by gray arrows. (B) Heatmap depicting the thiamine biosynthetic pathway gene expression in response to WS. (C) KEGG pathway with gene color code derived from their positions in the SOM portrait indicated by the colored waterline portraits of SG CTRL and STRS and MP CTRL and STRS (see the upper right part)
